spermidine biosynthesis III (MetaCyc pathway; reactions matched in BKMS-react)

1. L-arginine = agmatine + CO2
   enzyme: ornithine decarboxylase (EC 4.1.1.17) [Homo sapiens ODC1; Mus musculus Odc1; Saccharomyces cerevisiae S288C SPE1; Escherichia coli K-12 speC, speF]; arginine decarboxylase (EC 4.1.1.19) [Escherichia coli K-12 adiA, speA; Arabidopsis thaliana ADC1, ADC2; Bacillus subtilis subsp. subtilis str. 168 speA]
   note: natural substrates
   ids: KEGG R00566; MetaCyc ARGDECARBOX-RXN; SABIO-RK 594; BRENDA BR279
2. S-adenosyl-L-methionine = S-adenosyl 3-(methylsulfanyl)propylamine + CO2
   enzyme: arginine decarboxylase (EC 4.1.1.19) [Escherichia coli K-12 adiA, speA; Arabidopsis thaliana ADC1, ADC2; Bacillus subtilis subsp. subtilis str. 168 speA]; adenosylmethionine decarboxylase (EC 4.1.1.50) [Homo sapiens AMD1; Mus musculus Amd1, Amd2; Saccharomyces cerevisiae S288C SPE2; Escherichia coli K-12 speD; Arabidopsis thaliana SAMDC1, SAMDC2, SAMDC3, SAMDC4; Bacillus subtilis subsp. subtilis str. 168 speH]
   note: natural substrates
   ids: KEGG R00178; MetaCyc SAMDECARB-RXN; SABIO-RK 731; BRENDA BR310
3. N1-aminopropylagmatine + H2O = spermidine + urea
   enzyme: N1-aminopropylagmatine ureohydrolase (EC 3.5.3.24)
   note: natural substrates
   ids: MetaCyc RXN-12515; BRENDA BR50461
4. S-adenosyl 3-(methylsulfanyl)propylamine + agmatine = S-methyl-5'-thioadenosine + N1-(3-aminopropyl)agmatine
   enzyme: N1-aminopropylagmatine synthase (EC 2.5.1.104)
   note: natural substrates
   ids: MetaCyc RXN-12514; SABIO-RK 14103; BRENDA BR50430
Gene names in square brackets are Swiss-Prot proteins with that EC number.